L-isoleucine biosynthesis in Campylobacter curvus (strain 525.92)

Class: Amino-acid biosynthesis

Sub-pathway: L-isoleucine from 2-oxobutanoate
Step 2 of 4: Ketol-acid reductoisomerase (NADP(+)), gene ilvC (Ccur92_06960), UniProt A7GXQ8, EC 1.1.1.86
  (2R)-2,3-dihydroxy-3-methylbutanoate + NADP(+) = (2S)-2-acetolactate + NADPH + H(+) [RHEA:22068]
  (2R,3R)-2,3-dihydroxy-3-methylpentanoate + NADP(+) = (S)-2-ethyl-2-hydroxy-3-oxobutanoate + NADPH + H(+) [RHEA:13493]
  Cofactors: Mg(2+)
  Evidence for the pathway: by sequence model
Step 3 of 4: Dihydroxy-acid dehydratase, gene ilvD (Ccur92_00200), UniProt A7GVT2, EC 4.2.1.9
  (2R)-2,3-dihydroxy-3-methylbutanoate => 3-methyl-2-oxobutanoate + H2O [RHEA:24809]
  (2R,3R)-2,3-dihydroxy-3-methylpentanoate => (S)-3-methyl-2-oxopentanoate + H2O [RHEA:27694]
  Cofactors: [2Fe-2S] cluster, Mg(2+)
  Function: Functions in the biosynthesis of branched-chain amino acids. Catalyzes the dehydration of (2R,3R)-2,3-dihydroxy-3-methylpentanoate (2,3-dihydroxy-3-methylvalerate) into 2-oxo-3-methylpentanoate (2-oxo-3-methylvalerate) and of (2R)-2,3-dihydroxy-3-methylbutanoate (2,3-dihydroxyisovalerate) into 2-oxo-3-methylbutanoate (2-oxoisovalerate), the penultimate precursor to L-isoleucine and L-valine, respectively.
  Evidence for the pathway: by sequence model
